Zebrafish Cancer Predisposition Models
Zebrafish Cancer Predisposition Models. Kim Kobar, et al. Front Cell Dev Biol. 2021;9:660069. PMC8112447, F3

Schematic of the Wnt and PI3K/Akt/mTOR signaling pathways. (A) The inactive state of the Wnt signaling pathway. In the absence of Wnt ligands, the destruction complex (Axin, adenomatous polyposis coli (APC), casein kinase 1 (CK1), and GSK3β) phosphorylates β-catenin, marking it for ubiquitination (Ub) by beta-transducin repeat-containing protein (β-TrCP). β-catenin is degraded by proteasomes, thus preventing transcription of Wnt target genes. (B) The activation of the Wnt signaling pathway occurs upon the binding of Wnt ligands to Frizzled receptors. Next, CK1 and GSK3β phosphorylate the low-density lipoprotein receptor-related protein 5/6 (LRP5/6) co-receptor, activating DVL, which inhibits the destruction complex and prevents the degradation of β-catenin. Stabilized β-catenin accumulates in the cytoplasm and translocates to the nucleus as a transcriptional co-activator with T-cell factor/lymphoid enhancer factor (TCF/LEF) to induce transcription of Wnt target genes. (C) The PI3K/Akt/mTOR signaling pathway. Growth factors bind to a receptor tyrosine kinase (RTK), causing dimerization and autophosphorylation of the receptors. PI3K is recruited to the membrane and catalyzes the production of phosphatidylinositol-3, 4, 5-triphosphate (PIP3) from phosphatidylinositol-4, 5-bisphosphate (PIP2) which is negatively regulated by phosphatase and tensin homolog (PTEN). PIP3 activates Akt, a serine/threonine kinase that regulates numerous cell survival and cell cycle processes, including the inhibition of GSK3β and TSC1/2. The inhibition of TSC1/2 releases Rheb to activate mTOR complex 1 (mTORC1), comprised of mTOR and the regulatory associated protein of mTOR (Raptor). The upregulation of mTORC1 activates several important cellular processes including protein synthesis, proliferation, cell growth, and autophagy. During times of cellular metabolic stress, LKB1, a serine-threonine kinase, activates AMP-activated protein kinase (AMPK) which activates TSC2 and inhibits Raptor to downregulate mTORC1 signaling. This figure was constructed using information from several reviews (; ; ; ; ).

Text mining of the figure suggests these Danio rerio genes: apc, lrp6, ctnnb1, mtor, tsc2, rheb
Text mining of the figure suggests these Homo sapiens genes: APC, LRP6, LRP5, GSK3B, CTNNB1, MTOR, PTEN, TSC1, TSC2, RHEB
Text mining of the figure suggests these Mus musculus genes: Apc, Lrp6, Lrp5, Gsk3b, Ctnnb1, Mtor, Pten, Tsc1, Tsc2, Rheb
